Reaction: a [methyl-(Co(III) tetramethylammonium-specific corrinoid protein] + coenzyme M = a [Co(I) tetramethylammonium-specific corrinoid protein]
Not balanced or not checked.
Compounds:
- a [methyl-(Co(III) tetramethylammonium-specific corrinoid protein] (MNXM12256; metacycM:Methylated-MtqC-Proteins), C55H82CoN14O9*2, charge 1, SMILES [*]N[C@@H](CC1=CNC=[N+]1[Co-3]123(C)N4C5=C(C)C6=[N+]1C(=CC1=[N+]2C(=C(C)C2=[N+]3[C@@](C)([C@H]4[C@H](CC(N)=O)[C@@]5(C)CCC(=O)NC[C@@H](C)O)[C@@](C)(CC(N)=O)[C@@H]2CCC(N)=O)[C@@](C)(CC(N)=O)[C@@H]1CCC(N)=O)C(C)(C)[C@@H]6CCC(N)=O)C([*])=O
- coenzyme M (MNXM399; chebi:58319), C2H5O3S2, charge -1, SMILES O=S(=O)([O-])CCS
- a [Co(I) tetramethylammonium-specific corrinoid protein] (MNXM12293; metacycM:MtqC-Proteins), C54H79CoN14O9*2, charge 0, SMILES [*]N[C@@H](CC1=CNC=[N+]1[Co-4]123N4C5=C(C)C6=[N+]1C(=CC1=[N+]2C(=C(C)C2=[N+]3[C@@](C)([C@H]4[C@H](CC(N)=O)[C@@]5(C)CCC(=O)NC[C@@H](C)O)[C@@](C)(CC(N)=O)[C@@H]2CCC(N)=O)[C@@](C)(CC(N)=O)[C@@H]1CCC(N)=O)C(C)(C)[C@@H]6CCC(N)=O)C([*])=O

The same reaction in each source database:
- ModelSEED: CoM + Methylated-MtqC-Proteins = H+ + MtqC-Proteins

Names: [methyl-Co(III) tetramethylammonium-specific corrinoid protein]:coenzyme M methyltransferase
EC numbers: 2.1.1.253 ([methyl-Co(III) tetramethylammonium-specific corrinoid protein]:coenzyme M methyltransferase)
Source identifiers: ModelSEED rxn45638
MetaNetX MNXR186411
